IRX4: pathway-derived functional interactions
Reactome functional interaction network. Organism: Homo sapiens.

IRX4 is acted on by [expression control] BCL11A, BCL3, CTBP2, CTCF, EBF1, MAX, MEF2A, MEF2C, PAX5, PBX3, POU2F2, RAD21, SP1, SPI1, SUZ12, TCF12, YY1, ZBTB33, ZNF143.